Methylglyoxal Metabolism in Escherichia coli ETEC H10407
Subsystem of iETEC_1333, a genome-scale metabolic model of Escherichia coli ETEC H10407. It holds 9 reactions and 8 genes.

reaction | equation | compartment | EC | gene rule | PMID
AACTOOR: Aminoacetone:oxygen oxidoreductase(deaminating)(flavin-containing) | Aminoacetone + H2O + O2 -> Hydrogen peroxide + Methylglyoxal + Ammonium | cytosol | 1.4.3.4, 1.4.3.21, 1.4.3.6 | - | -
ALR2: Aldose reductase (methylglyoxal) | H+ + Methylglyoxal + NADPH -> Acetol cytosol + NADP+ | cytosol | 1.1.1.- | ETEC_3284 or ETEC_0197 or ETEC_1813 or ETEC_3275 | -
GLYOX3: Glyoxalase III | H2O + Methylglyoxal -> H+ + D-Lactate | cytosol | 4.2.1.130 | - | -
LALDO2x: D-Lactaldehyde:NAD+ 1-oxidoreductase | H+ + Methylglyoxal + NADH -> D-Lactaldehyde + NAD+ | cytosol | 1.1.1.79, 1.1.1.78 | ETEC_4214 | -
LCARR: Lacaldehyde reductase (R-propane-1,2-diol forming) | H+ + D-Lactaldehyde + NADH <-> (R)-Propane-1,2-diol + NAD+ | cytosol | 1.1.1.77 | - | -
LALDO3: L-Lactaldehyde:NADP+ 1-oxidoreductase | H+ + Methylglyoxal + NADPH -> L-Lactaldehyde + NADP+ | cytosol | 1.1.1.283, 1.2.1.49 | - | -
LGTHL: Lactoylglutathione lyase | Reduced glutathione + Methylglyoxal -> (R)-S-Lactoylglutathione | cytosol | 4.4.1.5 | ETEC_1686 | -
GLYOX: Hydroxyacylglutathione hydrolase | H2O + (R)-S-Lactoylglutathione -> Reduced glutathione + H+ + D-Lactate | cytosol | 3.1.2.6 | ETEC_0202 | -
MGSA: Methylglyoxal synthase | Dihydroxyacetone phosphate -> Methylglyoxal + Phosphate | cytosol | 4.2.3.3 | ETEC_1033 | -